Reaction: 2 H+ + 2 e- + 1-Chloro-2,2-bis(4'-chlorophenyl)ethylene <-> 1-Chloro-2,2-bis(4'-chlorophenyl)ethane (SABIO-RK)
Pathways: DDT degradation
KEGG Reaction: R05398